Automatic matches of the figure's words to Homo sapiens gene names (unchecked): PTEN, RHEB, TSC1, TSC2

Caption: A complex series of phosphorylation events and other protein interactions regulate hamartin/tuberin and activity of the mTOR kinase. Initial growth factor binding to transmembrane receptors (not shown) activates PI-3 Kinase resulting in increased production of PIP3 with AKT activation that directly phosphorylates and inhibits tuberin. ERK can also phosphorylate and inactivate tuberin. In contrast, AMPK phosphorylation at distinct amino acid residues serves to activate tuberin. Loss of the TSC1 or TSC2 genes leads to constitutive activation of mTOR within mTORC1 with greatly increased levels of phosphorylated ribosomal S6-kinase and phosphorylated ribosomal S6. Rapamycin inhibits mTOR activity within mTORC1 to restore inhibition of this kinase and downstream components within this signaling pathway. ATP indicates phosphorylation events.AKT (proto-oncogene also known as PKB); AMPK, AMP-activated protein kinase; ERK, Extracellular Signal-Regulated Kinases; FKBP38, FK506-binding protein 38; LKB1, Peutz-Jeghers Syndrome Kinase; mTOR, mammalian target of rapamycin; mTORC1, mammalian target of rapamycin complex 1; mTORC2, mammalian target of rapamycin two; PIP2, phosphatidylinositol bisphosphate; PIP3, phosphatidylinositol (3,4,5)-trisphosphate; PTEN, phosphatase and tensin homolog; Rapa, rapamycin; Raptor, regulatory associated protein of mTOR, Rictor, rapamycin-insensitive companion of mTOR; Rheb, Ras homolog enriched in brain; TSC1, (hamartin); TUBEROUS SCLEROSIS COMPLEX GENE ONE; TSC2, (tuberin) TUBEROUS SCLEROSIS COMPLEX GENE TWO.
Paper: Tuberous Sclerosis Complex: A Brave New World?. Kevin C. Ess. Curr Opin Neurol. ;23(2):189-193. PMC2884012, Figure 1
Pathway figure: Tuberous Sclerosis Complex: A Brave New World?
